BioModels MODEL9087766308: Abu-Soud1999_L-Arginine

Publication: PMID 10493814

Compartments: default_compartment (size 1e-18); geometry (size 1.6667e-18)

Species
- Im_minus_nNOS [geometry]: initial 1
- L_minus_Arginine [geometry]: initial 6000
- Im_minus_nNOS_minus_L_minus_Arginine [geometry]: initial 0
- nNOS_minus_L_minus_Arginine [geometry]: initial 0
- Imidazole [geometry]: initial 0

Reactions
1. Arginine_binding: L_minus_Arginine [geometry] + Im_minus_nNOS [geometry] <=> Im_minus_nNOS_minus_L_minus_Arginine [geometry]
   rate = kf * L_minus_Arginine * Im_minus_nNOS - kb * Im_minus_nNOS_minus_L_minus_Arginine
   with kf = 4.16667e-16 litre^2 10^-6 mole^-1 second^-1, kb = 2.08333e-13 litre second^-1
   Binding of L-Arginine to Imidazole bound rat brain neuronal Nitric Oxide Synthase. Kd = 0.5mM = 500uM Abu-Soud HM et al. Biochemistry. 1999 21;38(38):12446-51.
2. Imidazole_release: Im_minus_nNOS_minus_L_minus_Arginine [geometry] <=> nNOS_minus_L_minus_Arginine [geometry] + Imidazole [geometry]
   rate = kf * Im_minus_nNOS_minus_L_minus_Arginine - kb * nNOS_minus_L_minus_Arginine * Imidazole
   with kf = 1.35e-16 litre second^-1, kb = 7.5e-19 litre^2 10^-6 mole^-1 second^-1
   Release of Imidazole from complex of L-Arginine and Imidazole bound rat brain neuronal Nitric Oxide Synthase. Abu-Soud HM et al. Biochemistry. 1999 21;38(38):12446-51.